Steroid Metabolism in Cricetulus griseus
Subsystem of iCHOv1_DG44, a genome-scale metabolic model of Cricetulus griseus. It holds 36 reactions and 32 genes.
The model file names no subsystems; reactions are grouped by the subsystem or pathway that their identifiers have in BiGG, VMH, KEGG or MetaCyc, so a group may be only a fragment of its pathway.

- Cholesterol sulfate + H2O => Chsterol c + H+ + Sulfate in the cytosol. Steryl-sulfatase (EC 3.1.6.2), no gene assigned.
- 3'-Phosphoadenylyl sulfate + Tststerone c => H+ + Adenosine 3',5'-bisphosphate + Tststerones c in the cytosol. Testosterone sulfotransferase, encoded by LOC100753164 or LOC100751624 or LOC100751331 or LOC100751913.
- Bilirubin cytosol + 2 UDP-D-glucuronate => Bilirubin beta-diglucuronide + 2 UDP in the endoplasmic reticulum. UDP-glucuronosyltransferase 1-10 precursor, microsomal (EC 2.4.1.95), no gene assigned.
- Andrstrn c + UDP-D-glucuronate => Androsterone glucuronide + UDP in the endoplasmic reticulum. UDP-glucuronosyltransferase 1-10 precursor, microsomal (EC 2.4.1.17), encoded by LOC100763538 or LOC100762380 or LOC100751325 or LOC100751798 or LOC100763430 or LOC103163585.
- 5alpha-Dihydrotestosterone + 3'-Phosphoadenylyl sulfate => 5alpha-Dihydrotestosterone sulfate + H+ + Adenosine 3',5'-bisphosphate in the cytosol. 5alpha-Dihydrotestosterone sulfotransferase, encoded by LOC100753164 or LOC100751624 or LOC100751331 or LOC100751913.
- Nicotinamide adenine dinucleotide + Prgnlone c => H+ + Nicotinamide adenine dinucleotide - reduced + Prgstrn c in the endoplasmic reticulum. 3 beta-hydroxysteroid dehydrogenase/delta 5-->4-isomerase type I (EC 5.3.3.1), encoded by LOC100772588 or LOC100770922.
- H+ + Nicotinamide adenine dinucleotide phosphate - reduced + O2 + Prgstrn c => 17alpha-Hydroxyprogesterone + H2O + Nicotinamide adenine dinucleotide phosphate in the endoplasmic reticulum. Cytochrome P450 17A1 (EC 1.14.99.9), encoded by LOC100758683.
- 17alpha-Hydroxyprogesterone + H+ + Nicotinamide adenine dinucleotide phosphate - reduced + O2 => 11docrtsl c + H2O + Nicotinamide adenine dinucleotide phosphate in the endoplasmic reticulum. Steroid 21-hydroxylase (EC 1.14.13), encoded by LOC100767691.
- H+ + Nicotinamide adenine dinucleotide phosphate - reduced + O2 + Prgstrn c => 11-Deoxycorticosterone + H2O + Nicotinamide adenine dinucleotide phosphate in the endoplasmic reticulum. Steroid 21-hydroxylase (EC 1.14.13), encoded by LOC100767691.
- Dehydroepiandrosterone + Nicotinamide adenine dinucleotide => Androst-4-ene-3,17-dione + H+ + Nicotinamide adenine dinucleotide - reduced in the endoplasmic reticulum. 3 beta-hydroxysteroid dehydrogenase/delta 5-->4-isomerase type I (EC 5.3.3.1), encoded by LOC100772588 or LOC100770922.
- Androst-4-ene-3,17-dione + H+ + Nicotinamide adenine dinucleotide phosphate - reduced => 5alpha-androstane-3,17-dione + Nicotinamide adenine dinucleotide phosphate in the endoplasmic reticulum. 3-oxo-5-alpha-steroid 4-dehydrogenase (EC 1.3.1.22), encoded by Srd5a1 or Srd5a2.
- Androst-4-ene-3,17-dione + H+ + Nicotinamide adenine dinucleotide phosphate - reduced => Nicotinamide adenine dinucleotide phosphate + Tststerone c in the endoplasmic reticulum. Testicular 17-beta-hydroxysteroid dehydrogenase (EC 1.1.1.64), encoded by Hsd17b3.
- H+ + Nicotinamide adenine dinucleotide phosphate - reduced + O2 + Tststerone c => 6 beta hydroxy testosterone + H2O + Nicotinamide adenine dinucleotide phosphate in the endoplasmic reticulum. Cytochrome p450 P450 3A7, encoded by LOC100766524.
- H+ + Nicotinamide adenine dinucleotide phosphate - reduced + Tststerone c => 5alpha-Dihydrotestosterone + Nicotinamide adenine dinucleotide phosphate in the endoplasmic reticulum. 3-oxo-5-alpha-steroid 4-dehydrogenase (EC 1.3.1.3), encoded by Srd5a1 or Srd5a2.
- 5alpha-Dihydrotestosterone + UDP-D-glucuronate => 5alpha-Dihydrotestosterone glucuronide + UDP in the endoplasmic reticulum. UDP-glucuronosyltransferase 1-10 precursor, microsomal, encoded by LOC100751325 or LOC103163585 or LOC100763430 or LOC100750340 or LOC100762380.
- Tststerone c + UDP-D-glucuronate => Testosterone 3-glucosiduronic acid + UDP in the endoplasmic reticulum. UDP-glucuronosyltransferase 1-10 precursor, microsomal (EC 2.4.1.17), encoded by LOC100755423 or LOC100762380 or LOC100750340 or LOC100763538.
- Nicotinamide adenine dinucleotide phosphate - reduced + 2 O2 + Tststerone c => Estradiol c + Formate + 2 H2O + Nicotinamide adenine dinucleotide phosphate in the endoplasmic reticulum. Aromatase, encoded by LOC100769024.
- Estradiol c + UDP-D-glucuronate => 17beta-estradiol 3-glucosiduronic acid + UDP in the endoplasmic reticulum. UDP-glucuronosyltransferase 1-10 precursor, microsomal (EC 2.4.1.17), encoded by LOC100755423 or LOC100762963.
- Estradiol c + H+ + Nicotinamide adenine dinucleotide phosphate - reduced + O2 => H2O + 4,17 dihydroxy estradiol + Nicotinamide adenine dinucleotide phosphate in the endoplasmic reticulum. Cytochrome P450 1B1, encoded by (LOC100759241 and Por) or (LOC100766524 and Por) or (LOC100751269 and Por).
- Androst-4-ene-3,17-dione + Nicotinamide adenine dinucleotide phosphate - reduced + 2 O2 => Estrone cytosol + Formate + 2 H2O + Nicotinamide adenine dinucleotide phosphate in the endoplasmic reticulum. Aromatase, encoded by LOC100769024.
- Estrone cytosol + UDP-D-glucuronate => Estrone 3-glucosiduronic acid + UDP in the endoplasmic reticulum. UDP-glucuronosyltransferase 1-10 precursor, microsomal (EC 2.4.1.17), encoded by LOC100755423.
- Estrone cytosol + H+ + Nicotinamide adenine dinucleotide phosphate - reduced => Estradiol c + Nicotinamide adenine dinucleotide phosphate in the endoplasmic reticulum. Testicular 17-beta-hydroxysteroid dehydrogenase (EC 1.1.1.51, 1.1.1.62), encoded by Hsd17b7.
- 11-Deoxycorticosterone + H+ + Nicotinamide adenine dinucleotide phosphate - reduced + O2 => Corticosterone + H2O + Nicotinamide adenine dinucleotide phosphate in the mitochondria. Steroid 11-beta-hydroxylase, encoded by LOC100768882 and Fdxr.
- 11docrtsl c + H+ + Nicotinamide adenine dinucleotide phosphate - reduced + O2 => Crtsl c + H2O + Nicotinamide adenine dinucleotide phosphate in the mitochondria. Steroid 11-beta-hydroxylase (EC 1.14.15.4), encoded by LOC100768882 and Fdxr.
- 11-Deoxycorticosterone + H+ + Nicotinamide adenine dinucleotide phosphate - reduced + 2 O2 => Aldstrn c + 2 H2O + Nicotinamide adenine dinucleotide phosphate in the mitochondria. Steroid 11-beta-hydroxylase, encoded by LOC100768882 and Fdxr.
- Cortsn r + H+ + Nicotinamide adenine dinucleotide - reduced <=> Crtsl c + Nicotinamide adenine dinucleotide in the endoplasmic reticulum. 11-beta-hydroxysteroid dehydrogenase type 2 (EC 1.1.1.146), encoded by Hsd11b2.
- H+ + Nicotinamide adenine dinucleotide phosphate - reduced + O2 + Prgnlone c => 17alpha-Hydroxypregnenolone + H2O + Nicotinamide adenine dinucleotide phosphate in the endoplasmic reticulum. Cytochrome P450 17A1 (EC 1.14.99.9), encoded by LOC100758683.
- 17alpha-Hydroxypregnenolone + Nicotinamide adenine dinucleotide => 17alpha-Hydroxyprogesterone + H+ + Nicotinamide adenine dinucleotide - reduced in the endoplasmic reticulum. 3 beta-hydroxysteroid dehydrogenase/delta 5-->4-isomerase type I (EC 5.3.3.1), encoded by LOC100772588 or LOC100770922.
- 3'-Phosphoadenylyl sulfate + Prgnlone c => H+ + Adenosine 3',5'-bisphosphate + Pregnenolone sulfate in the cytosol. Steroid sulfotransferase (EC 2.8.2.2), no gene assigned.
- H2O + Pregnenolone sulfate => H+ + Prgnlone c + Sulfate in the cytosol. Steryl-sulfatase (EC 3.1.6.2), no gene assigned.
- Nicotinamide adenine dinucleotide + Prgnlone c => H+ + Nicotinamide adenine dinucleotide - reduced + Prgstrn c in the cytosol. 3 beta-hydroxysteroid dehydrogenase/delta 5-->4-isomerase type I (EC 5.3.3.1), encoded by 103163008 or LOC100770922.
- H+ + Nicotinamide adenine dinucleotide phosphate - reduced + Prgstrn c => 20alpha-Hydroxyprogesterone + Nicotinamide adenine dinucleotide phosphate in the cytosol. Aldo-keto reductase family 1, member C1 (chlordecone reductase; 3-alpha hydroxysteroid dehydrogenase, type I; dihydrodiol dehydrogenase 4) (EC 1.1.1.149), encoded by LOC100770100.
- Dehydroepiandrosterone sulfate + H2O => Dehydroepiandrosterone + H+ + Sulfate in the cytosol. Steryl-sulfatase (EC 3.1.6.2), no gene assigned.
- Dehydroepiandrosterone + 3'-Phosphoadenylyl sulfate => Dehydroepiandrosterone sulfate + H+ + Adenosine 3',5'-bisphosphate in the cytosol. Dehydroepiandrosterone sulfotransferase (EC 2.8.2.15, 2.8.2.2), no gene assigned.
- Estrone 3-sulfate + H2O => Estrone cytosol + H+ + Sulfate in the cytosol. Steryl-sulfatase (EC 3.1.6.2), no gene assigned.
- Estrone cytosol + 3'-Phosphoadenylyl sulfate => Estrone 3-sulfate + H+ + Adenosine 3',5'-bisphosphate in the cytosol. Estrogen sulfotransferase (EC 2.8.2.4), encoded by LOC100769643.